Reaction: H(+) [side 1] + ADP [side 1] + beta-L-lyxopyranose [side 1] + phosphate [side 1] = ATP [side 1] + beta-L-lyxopyranose [side 2] + H2O [side 1]
Mass and charge balanced. Transport between compartments.
Compounds:
- H(+) (MNXM1; mnx:PROTON), H, charge 1, SMILES [H+]
- ADP (MNXM40333; chebi:456216), C10H12N5O10P2, charge -3, SMILES NC1=NC=NC2=C1N=CN2[C@@H]1O[C@H](COP(=O)([O-])OP(=O)([O-])[O-])[C@@H](O)[C@H]1O
- beta-L-lyxopyranose (MNXM4641; chebi:147210), C5H10O5, charge 0, SMILES O[C@@H]1[C@H](O)[C@@H](O)CO[C@@H]1O
- phosphate (MNXM9; chebi:43474), HO4P, charge -2, SMILES [H]OP(=O)([O-])[O-]
- ATP (MNXM3; chebi:30616), C10H12N5O13P3, charge -4, SMILES NC1=NC=NC2=C1N=CN2[C@@H]1O[C@H](COP(=O)([O-])OP(=O)([O-])OP(=O)([O-])[O-])[C@@H](O)[C@H]1O
- H2O (WATER; mnx:WATER), H2O, charge 0, SMILES [H]O[H]

The same reaction in each source database:
- ModelSEED: H2O [inside] + ATP [inside] + beta-L-lyxopyranose [outside] = ADP [inside] + Phosphate [inside] + H+ [inside] + beta-L-lyxopyranose [inside]

Names: monosaccharide-transporting ATPase; 3.6.3.17-RXN.ce.metaexp.L-LYXOSE_L-LYXOSE; ATP phosphohydrolase (monosaccharide-importing)
EC numbers: 3.6.3.17 (Transferred entry: 7.5.2.8)
Source identifiers: ModelSEED rxn18464
MetaNetX MNXR174784
